Organism: Bos taurus
Type: enzyme
General function: Involved in DNA binding
Specific function: Binds cAMP regulatory element DNA sequence. May play a role in RNA splicing

Associated metabolites
Cyclic AMP

Protein: Cisplatin resistance-associated overexpressed protein (gene CROP, UniProt Q3SX41, BMDBP01996)